SdaR regulon
Azospirillum sp. B510, RegPrecise 3

Biological process: Glycerate utilization
Effector: D-glycerate
Regulator family: SdaR
Regulator locus tag: AZL_a08410
Regulog: SdaR - Rhodospirillales
Regulator type: Transcription factor
Regulation mode: activator
Size: 2 genes in 1 operons
Method: comparative genomics reconstruction; positions are relative to the first gene's start codon

Regulated operons:
Operon garK-sdaR
  Site: TTTTGGAGATTTGCACAAAG at -134 (score 5.7)
  garK (AZL_a08400): Glycerate kinase (EC 2.7.1.31)
  sdaR (AZL_a08410): Glycerate utilization transcriptional regulator SdaR, SdaR family
